Causal activity model. Organism: Schizosaccharomyces pombe.

1. RNA polymerase II general transcription initiation factor activity, enabled by transcription factor TFIIA complex (made of toa1, toa2) [curator inference: GO_REF:0000111]
   occurs in: nucleus [GO_REF:0000111]
   part of: RNA polymerase II preinitiation complex assembly [GO_REF:0000111]
   is constitutively upstream of step 5 (sua7 RNA polymerase II general transcription initiation factor activity) [curator inference: GO_REF:0000111]; step 4 (tbp1 RNA polymerase II general transcription initiation factor activity) [curator inference: GO_REF:0000111]

2. 5'-3' DNA helicase activity, enabled by transcription factor TFIIH core complex (made of ptr8, rad15, ssl1, tfb1, tfb2, tfb4, tfb5, tfb6)
   occurs in: nucleus
   part of: transcription open complex formation at RNA polymerase II promoter
   is causally upstream of, positive effect (+) step 8 (RNA polymerase II, core complex protein complex scaffold activity)
   is constitutively upstream of step 11 (mcs6 RNA polymerase II CTD heptapeptide repeat S5 kinase activity)

3. RNA polymerase II general transcription initiation factor activity, enabled by rrn7 [direct assay: PMID  28060464]
   occurs in: nucleus [PMID 16823372]
   part of: transcription initiation at RNA polymerase II promoter [PMID 28060464]
   is constitutively upstream of step 5 (sua7 RNA polymerase II general transcription initiation factor activity) [direct assay: PMID  28060464]; step 4 (tbp1 RNA polymerase II general transcription initiation factor activity) [direct assay: PMID 25410910]

4. RNA polymerase II general transcription initiation factor activity, enabled by tbp1 [direct assay, experimental: PMID 15182371, PMID 2210373, PMID 8303296]
   occurs in: nucleus [PMID 16823372]
   part of: RNA polymerase II preinitiation complex assembly [PMID 25410910]
   is constitutively upstream of step 6 (transcription factor TFIIF complex RNA polymerase II general transcription initiation factor activity) [direct assay, experimental: PMID 15182371, PMID 2210373, PMID 8303296]; step 8 (RNA polymerase II, core complex protein complex scaffold activity) [direct assay, experimental: PMID 15182371, PMID 2210373, PMID 8303296]

5. RNA polymerase II general transcription initiation factor activity, enabled by sua7 [direct assay, experimental: PMID 12359329, PMID 15182371, PMID 8303296]
   occurs in: nucleus [PMID 16823372]
   part of: RNA polymerase II preinitiation complex assembly [GO_REF:0000002, GO_REF:0000033, PMID 12359329]
   is constitutively upstream of step 6 (transcription factor TFIIF complex RNA polymerase II general transcription initiation factor activity) [direct assay, experimental: PMID 12359329, PMID 15182371, PMID 8303296]; step 8 (RNA polymerase II, core complex protein complex scaffold activity) [direct assay, experimental: PMID 12359329, PMID 15182371, PMID 8303296]

6. RNA polymerase II general transcription initiation factor activity, enabled by transcription factor TFIIF complex (made of tfg1, tfg2, tfg3) [curator inference: GO_REF:0000111]
   occurs in: nucleus [GO_REF:0000111]
   part of: RNA polymerase II preinitiation complex assembly [GO_REF:0000111]
   is constitutively upstream of step 9 (transcription factor TFIIE complex RNA polymerase II general transcription initiation factor activity) [curator inference: GO_REF:0000111]

7. molecular adaptor activity, enabled by mediator complex (made of med1, med10, med11, med13, med14, med15, med18, med20, med31, med6, med7, med8, med9, pmc3, pmc4, rox3, srb10, srb11, srb4, srb6, srb7, srb8) [direct assay: PMID 10625684]
   occurs in: nucleus [GO_REF:0000111]
   part of: transcription preinitiation complex assembly [PMID 10625684]
   is causally upstream of, positive effect (+) step 11 (mcs6 RNA polymerase II CTD heptapeptide repeat S5 kinase activity) [experimental: PMID 10625684]
   is constitutively upstream of step 8 (RNA polymerase II, core complex protein complex scaffold activity) [direct assay: PMID 10625684]

8. protein complex scaffold activity, enabled by RNA polymerase II, core complex (made of rpb1, rpb10, rpb11, rpb2, rpb3, rpb4, rpb5, rpb6, rpb7, rpb8, rpb9, rpc10)
   occurs in: nucleus [GO_REF:0000111]
   part of: transcription initiation at RNA polymerase II promoter [GO_REF:0000111]
   is constitutively upstream of step 9 (transcription factor TFIIE complex RNA polymerase II general transcription initiation factor activity) [experimental: PMID 9325316]

9. RNA polymerase II general transcription initiation factor activity, enabled by transcription factor TFIIE complex (made of tfa1, tfa2) [curator inference: GO_REF:0000111]
   occurs in: nucleus [GO_REF:0000111]
   part of: RNA polymerase II preinitiation complex assembly [GO_REF:0000111]

10. cyclin-dependent protein serine/threonine kinase activator activity, enabled by mcs2 [direct assay: PMID 15829570, PMID 8557037]
   occurs in: nucleus [GO_REF:0000033, PMID 8467814]
   part of: transcription initiation at RNA polymerase II promoter [GO_REF:0000033, PMID 10226032]
   directly positively regulates (+) step 11 (mcs6 RNA polymerase II CTD heptapeptide repeat S5 kinase activity) [direct assay: PMID 15829570, PMID 8557037]

11. RNA polymerase II CTD heptapeptide repeat S5 kinase activity, enabled by mcs6 [direct assay, experimental: PMID 19328067, PMID 20605454]
   input: rpb1
   occurs in: nucleus [PMID 16823372]
   part of: RNA polymerase II promoter clearance [GO_REF:0000024]
   directly positively regulates (+) step 12 (RNA polymerase II, core complex RNA-directed RNA polymerase activity) [direct assay, experimental: PMID 19328067, PMID 20605454]

12. RNA-directed RNA polymerase activity, enabled by RNA polymerase II, core complex
   occurs in: nucleus
   part of: DNA-templated transcription elongation

Gene products: mcs2, mcs6, med1, med10, med11, med13, med14, med15, med18, med20, med31, med6, med7, med8, med9, pmc3, pmc4, ptr8, rad15, rox3, rpb1, rpb10, rpb11, rpb2, rpb3, rpb4, rpb5, rpb6, rpb7, rpb8, rpb9, rpc10, rrn7, srb10, srb11, srb4, srb6, srb7, srb8, ssl1, sua7, tbp1, tfa1, tfa2, tfb1, tfb2, tfb4, tfb5, tfb6, tfg1, tfg2, tfg3, toa1, toa2

Model: RNA polymerase II preinitiation complex assembly (GO:0051123), transcription initiation at RNA polymerase II promoter (GO:0006367) (TATA-less promoter)
Needs between entity relationships fixing to PMID:28060464